Molecular Regulation of Follicle-Stimulating Hormone Synthesis, Secretion and Action
Molecular Regulation of Follicle-Stimulating Hormone Synthesis, Secretion and Action. Nandana Das, et al. J Mol Endocrinol. ;60(3):R131-R155. PMC5851872, F1

The three major players that regulate FSH subunit gene transcription include GnRH, activin-inhibin-follistatin and steroids. GnRH binds to GnRH receptors expressed on gonadotropes. MAPK/ERK phosphorylation is one of the major downstream pathways activated by GnRH. These signals are further transmitted by translocation and recruitment of key transcription factors EGR1, ATF3, SF-1 and MAPK pathway -catenin-dependent activation of c-Jun-c-Fos and AP-1 onto α-GSU and FSHβ -encoding gene promoters. Estrogen, progesterone and testosterone can indirectly regulate FSH subunit encoding gene transcription by suppressing GnRH. Testosterone and glucocorticoids can also directly regulate FSHβ subunit - encoding gene transcription. Estrogen and testosterone can also regulate activin regulation of FSHβ subunit - encoding gene transcription. Activins bind to activin receptor type II and phsophorylate ALK4/7 type 1 receptors. This heterotrimeric complex via a TAK1 pathway, phosphorylates receptor-specific SMAD 2/3 transducers which complex with the phosphorylated common SMAD4 and bind to SMAD binding elements on FSHβ - encoding gene promoter. SMAD7 is an inhibitory SMAD that negatively regulates activin action. SMADS cooperatively bind with other co-factors including a key transcription factor, FOXL2 (not shown in the figure). Follistatin and inhibin bind activin and negatively regulate FSHβ subunit - encoding gene transcription.

Text mining of the figure suggests these Homo sapiens genes: GNRHR, ATF3, EGR1, SF1, CTNNB1
